A drug

Properties
* Formula: C35H57NO10
* Exact mass: 651.3982
* Mol weight: 651.83

Efficacy
* Antibacterial

Class
* Antibacterial
* DG01551  Macrolide antibiotic
* DG01876  16-Membered ring macrolide antibiotic

Name of this drug: Rosaramicin butyrate (USAN)
KEGG drug D05758

Classification
* Drug groups > Antibacterial > DG01551  Macrolide antibiotic > DG01876  16-Membered ring macrolide antibiotic > DG01513  Rosaramicin
* Antimicrobials > Antibacterials > Protein biosynthesis inhibitor > Macrolide

Comment
* Chemical structure group: DG01513

Cross-references
* CAS: 55103-30-5
* PubChem: 47207419
* LigandBox: D05758
* NIKKAJI: J34.201G
